Organism: Bos taurus
Type: enzyme
General function: Carbohydrate transport and metabolism

Associated metabolites:
D-Glyceraldehyde 3-phosphate; Glyceric acid 1,3-biphosphate; NADH

Protein: Glyceraldehyde 3-phosphate dehydrogenase (UniProt Q862K5, BMDBP00693)